Organism: Oryza sativa

Steps in order:

Reaction 1: alpha,alpha-trehalase
Reaction: H2O + alpha,alpha'-trehalose → 2 beta-D-glucose
Compartment: cytosol
Catalyst: trehalase (LOC_OS10G37660) (Os10g0521000), alpha,alpha-trehalase activity (EC 3.2.1.28)
Where:
  beta-D-glucose = D-glucopyranose
Followed by: step 2

Reaction 2: Glucokinase
Reaction: beta-D-glucose + ATP → beta-D-glucose-6-phosphate + ADP + H+
Compartment: cytosol
Catalyst: glucokinase, glucokinase activity (EC 2.7.1.2)
Where:
  glucokinase = any of hexokinase 3 (LOC_OS01G71320) (HXK3), HXK10, LOC_Os07g09890 (HXK4)

Members (4): HXK10, HXK3, HXK4, Os10g0521000

Name of the pathway: Trehalose degradation II
Plant Reactome R-OSA-1119601; GO: trehalose catabolic process (GO:0005993)

Part of: Carbohydrate metabolism

Data source: RiceCyc